Drug: Soravtansine (USAN)
KEGG drug D11228

Properties:
  Formula: C42H60ClN3O15S3
  Exact mass: 977.2875
  Mol weight: 978.59

Efficacy:
  Antineoplastic

Pathways of the targets:
  Gap junction (hsa04540)

Classification:
  Target-based classification of drugs > Not elsewhere classified > Cellular process > Cytoskeleton > TUBB

Comment:
  Treatment of cancer

Cross-references:
  CAS: 1461704-01-7
  PubChem: 384585206
